GlnR regulon
Streptococcus equi subsp. zooepidemicus MGCS10565, RegPrecise 3

Biological process: Nitrogen assimilation
Effector: Phosphorylated NtrB, signal histidine kinase
Regulator family: MerR
Regulog: GlnR - Streptococcaceae
Regulator type: Transcription factor
Regulation mode: repressor
Size: 3 genes in 2 operons
Method: comparative genomics reconstruction; positions are relative to the first gene's start codon

Regulated operons:
- glnA. Site: ATGTCAGAAAATATAACAT at -485 (score 6.2). Genes: glnA (Sez_0278): Glutamine synthetase type I (EC 6.3.1.2).
- glnP-glnQ. Site: ATGTTAGGTTTTATGACAT at -123 (score 5.8). Genes: glnP (Sez_1274): Glutamine ABC transporter, permease and substrate-binding protein; glnQ (Sez_1275): Glutamine ABC transporter, ATP-binding protein.
